DHODH
Type: protein
Organism: Homo sapiens
Identifier: Q02127
Protein name: Dihydroorotate dehydrogenase (quinone), mitochondrial

Curated causal relations that act on it:
1. MYC (Myc proto-oncogene protein) increases the expression of DHODH by transcriptional regulation.
  Evidence (PMID 18628958; Homo sapiens, P493-6 cell): PPAT, catalyzing the first step of purine synthesis, and DHODH, an enzyme generating uridine in the middle of the pyrimidine synthesis pathway, were validated as direct c-MYC target genes by all criteria.